Retinol metabolism in Mus musculus (Mouse)

Class: Cofactor metabolism

Member: Aldehyde dehydrogenase 1A1, gene Aldh1a1, UniProt P24549, EC 1.2.1.19, 1.2.1.28, 1.2.1.3, 1.2.1.36
  an aldehyde + NAD(+) + H2O => a carboxylate + NADH + 2 H(+) [RHEA:16185] PMID:12851412
  all-trans-retinal + NAD(+) + H2O => all-trans-retinoate + NADH + 2 H(+) [RHEA:42080] PMID:12851412
  9-cis-retinal + NAD(+) + H2O => 9-cis-retinoate + NADH + 2 H(+) [RHEA:42084] PMID:12851412
  11-cis-retinal + NAD(+) + H2O => 11-cis-retinoate + NADH + 2 H(+) [RHEA:47132] PMID:12851412
  13-cis-retinal + NAD(+) + H2O => 13-cis-retinoate + NADH + 2 H(+) [RHEA:67332]
  4-aminobutanal + NAD(+) + H2O => 4-aminobutanoate + NADH + 2 H(+) [RHEA:19105] PMID:26430123
  3-deoxyglucosone + NAD(+) + H2O => 2-dehydro-3-deoxy-D-gluconate + NADH + 2 H(+) [RHEA:67244]
  (E)-4-hydroxynon-2-enal + NAD(+) + H2O => (E)-4-hydroxynon-2-enoate + NADH + 2 H(+) [RHEA:67248]
  malonaldehyde + NAD(+) + H2O => 3-oxopropanoate + NADH + 2 H(+) [RHEA:67252]
  hexanal + NAD(+) + H2O => hexanoate + NADH + 2 H(+) [RHEA:67276]
  propanal + NAD(+) + H2O => propanoate + NADH + 2 H(+) [RHEA:67256]
  acetaldehyde + NAD(+) + H2O => acetate + NADH + 2 H(+) [RHEA:25294]
  benzaldehyde + NAD(+) + H2O => benzoate + NADH + 2 H(+) [RHEA:11840]
  D-glyceraldehyde + NAD(+) + H2O => (R)-glycerate + NADH + 2 H(+) [RHEA:30783]
  acrolein + NAD(+) + H2O => acrylate + NADH + 2 H(+) [RHEA:69084]
  butanal + NAD(+) + H2O => butanoate + NADH + 2 H(+) [RHEA:69088]
  pentanal + NAD(+) + H2O => pentanoate + NADH + 2 H(+) [RHEA:69092]
  heptanal + NAD(+) + H2O => heptanoate + NADH + 2 H(+) [RHEA:44108]
  octanal + NAD(+) + H2O => octanoate + NADH + 2 H(+) [RHEA:44100]
  nonanal + NAD(+) + H2O => nonanoate + NADH + 2 H(+) [RHEA:69759]
  decanal + NAD(+) + H2O => decanoate + NADH + 2 H(+) [RHEA:44104]
  undecanal + NAD(+) + H2O => undecanoate + NADH + 2 H(+) [RHEA:88099]
  dodecanoate + NADH + 2 H(+) => dodecanal + NAD(+) + H2O [RHEA:44168]
  tridecanal + NAD(+) + H2O => tridecanoate + NADH + 2 H(+) [RHEA:88103]
  (Z)-hept-4-enal + NAD(+) + H2O => (Z)-hept-4-enoate + NADH + 2 H(+) [RHEA:88111]
  (E)-non-2-enal + NAD(+) + H2O => (E)-non-2-enoate + NADH + 2 H(+) [RHEA:69767]
  (E)-cinnamaldehyde + NAD(+) + H2O => (E)-cinnamate + NADH + 2 H(+) [RHEA:88115]
  3-phenylpropanal + NAD(+) + H2O => 3-phenylpropanoate + NADH + 2 H(+) [RHEA:88119]
  Regulation: The aminobutyraldehyde dehydrogenase activity is negatively regulated by ethanol in vivo.
  Location: Cytoplasm, cytosol. Cell projection, axon
  Evidence for the pathway: experimental (PMID:12851412)
Member: Retinal dehydrogenase 2, gene Aldh1a2, UniProt Q62148, EC 1.2.1.36
  retinal + NAD(+) + H2O => retinoate + NADH + 2 H(+) [RHEA:16177] PMID:15911617, PMID:8797830
  all-trans-retinal + NAD(+) + H2O => all-trans-retinoate + NADH + 2 H(+) [RHEA:42080] PMID:15911617
  all-trans-13,14-dihydroretinal + NAD(+) + H2O => all-trans-13,14-dihydroretinoate + NADH + 2 H(+) [RHEA:75119] PMID:15911617
  Location: Cytoplasm
  Evidence for the pathway: experimental (PMID:15911617, PMID:8797830)
Member: Retinaldehyde dehydrogenase 3, gene Aldh1a3, UniProt Q9JHW9, EC 1.2.1.36
  retinal + NAD(+) + H2O => retinoate + NADH + 2 H(+) [RHEA:16177] PMID:15911617
  all-trans-retinal + NAD(+) + H2O => all-trans-retinoate + NADH + 2 H(+) [RHEA:42080] PMID:11013254, PMID:11044606, PMID:15911617
  all-trans-13,14-dihydroretinal + NAD(+) + H2O => all-trans-13,14-dihydroretinoate + NADH + 2 H(+) [RHEA:75119] PMID:15911617
  Location: Cytoplasm
  Evidence for the pathway: experimental (PMID:11013254, PMID:11044606, PMID:14623956, PMID:15911617)
Member: Beta,beta-carotene 15,15'-dioxygenase, gene Bco1, UniProt Q9JJS6, EC 1.13.11.63
  all-trans-beta-carotene + O2 => 2 all-trans-retinal [RHEA:32887] PMID:11092891, PMID:15951442
  Cofactors: Fe(2+)
  Location: Cytoplasm, cytosol
  Function: Symmetrically cleaves beta-carotene into two molecules of retinal using a dioxygenase mechanism.
  Evidence for the pathway: curator inference (PMID:11092891)
Member: Cytochrome P450 1A1, gene Cyp1a1, UniProt P00184, EC 1.14.14.1, 4.2.1.152
  an alcohol + oxidized [NADPH--hemoprotein reductase] + H2O + H(+) => an organic molecule + reduced [NADPH--hemoprotein reductase] + O2 [RHEA:17149]
  estrone + reduced [NADPH--hemoprotein reductase] + O2 => 2-hydroxyestrone + oxidized [NADPH--hemoprotein reductase] + H2O + H(+) [RHEA:47208]
  estrone + reduced [NADPH--hemoprotein reductase] + O2 => 4-hydroxyestrone + oxidized [NADPH--hemoprotein reductase] + H2O + H(+) [RHEA:47292]
  estrone + reduced [NADPH--hemoprotein reductase] + O2 => 6alpha-hydroxyestrone + oxidized [NADPH--hemoprotein reductase] + H2O + H(+) [RHEA:47308]
  estrone + reduced [NADPH--hemoprotein reductase] + O2 => 15alpha-hydroxyestrone + oxidized [NADPH--hemoprotein reductase] + H2O + H(+) [RHEA:47312]
  estrone + reduced [NADPH--hemoprotein reductase] + O2 => 16alpha-hydroxyestrone + oxidized [NADPH--hemoprotein reductase] + H2O + H(+) [RHEA:47204]
  17beta-estradiol + reduced [NADPH--hemoprotein reductase] + O2 => 2-hydroxy-17beta-estradiol + oxidized [NADPH--hemoprotein reductase] + H2O + H(+) [RHEA:47212]
  17beta-estradiol + reduced [NADPH--hemoprotein reductase] + O2 => 4-hydroxy-17beta-estradiol + oxidized [NADPH--hemoprotein reductase] + H2O + H(+) [RHEA:47280]
  17beta-estradiol + reduced [NADPH--hemoprotein reductase] + O2 => 6alpha-hydroxy-17beta-estradiol + oxidized [NADPH--hemoprotein reductase] + H2O + H(+) [RHEA:47284]
  17beta-estradiol + reduced [NADPH--hemoprotein reductase] + O2 => 7alpha-hydroxy-17beta-estradiol + oxidized [NADPH--hemoprotein reductase] + H2O + H(+) [RHEA:47288]
  17beta-estradiol + reduced [NADPH--hemoprotein reductase] + O2 => 15alpha-hydroxy-17beta-estradiol + oxidized [NADPH--hemoprotein reductase] + H2O + H(+) [RHEA:47276]
  (5Z,8Z,11Z)-eicosatrienoate + reduced [NADPH--hemoprotein reductase] + O2 => 19-hydroxy-(5Z,8Z,11Z)-eicosatrienoate + oxidized [NADPH--hemoprotein reductase] + H2O + H(+) [RHEA:50076]
  (5Z,8Z,11Z,14Z)-eicosatetraenoate + reduced [NADPH--hemoprotein reductase] + O2 => 16-hydroxy-(5Z,8Z,11Z,14Z)-eicosatetraenoate + oxidized [NADPH--hemoprotein reductase] + H2O + H(+) [RHEA:49972]
  (5Z,8Z,11Z,14Z)-eicosatetraenoate + reduced [NADPH--hemoprotein reductase] + O2 => 17-hydroxy-(5Z,8Z,11Z,14Z)-eicosatetraenoate + oxidized [NADPH--hemoprotein reductase] + H2O + H(+) [RHEA:49968]
  (5Z,8Z,11Z,14Z)-eicosatetraenoate + reduced [NADPH--hemoprotein reductase] + O2 => 18-hydroxy-(5Z,8Z,11Z,14Z)-eicosatetraenoate + oxidized [NADPH--hemoprotein reductase] + H2O + H(+) [RHEA:39811]
  (5Z,8Z,11Z,14Z)-eicosatetraenoate + reduced [NADPH--hemoprotein reductase] + O2 => 19-hydroxy-(5Z,8Z,11Z,14Z)-eicosatetraenoate + oxidized [NADPH--hemoprotein reductase] + H2O + H(+) [RHEA:39759]
  (5Z,8Z,11Z,14Z,17Z)-eicosapentaenoate + reduced [NADPH--hemoprotein reductase] + O2 => 19-hydroxy-(5Z,8Z,11Z,14Z,17Z)-eicosapentaenoate + oxidized [NADPH--hemoprotein reductase] + H2O + H(+) [RHEA:39787]
  (5Z,8Z,11Z,14Z)-eicosatetraenoate + reduced [NADPH--hemoprotein reductase] + O2 => (8R,9S)-epoxy-(5Z,11Z,14Z)-eicosatrienoate + oxidized [NADPH--hemoprotein reductase] + H2O + H(+) [RHEA:49884]
  (5Z,8Z,11Z,14Z)-eicosatetraenoate + reduced [NADPH--hemoprotein reductase] + O2 => (11R,12S)-epoxy-(5Z,8Z,14Z)-eicosatrienoate + oxidized [NADPH--hemoprotein reductase] + H2O + H(+) [RHEA:49880]
  (5Z,8Z,11Z,14Z)-eicosatetraenoate + reduced [NADPH--hemoprotein reductase] + O2 => (14S,15R)-epoxy-(5Z,8Z,11Z)-eicosatrienoate + oxidized [NADPH--hemoprotein reductase] + H2O + H(+) [RHEA:49856]
  (5Z,8Z,11Z,14Z)-eicosatetraenoate + reduced [NADPH--hemoprotein reductase] + O2 => (14R,15S)-epoxy-(5Z,8Z,11Z)-eicosatrienoate + oxidized [NADPH--hemoprotein reductase] + H2O + H(+) [RHEA:49860]
  (5Z,8Z,11Z,14Z,17Z)-eicosapentaenoate + reduced [NADPH--hemoprotein reductase] + O2 => (17R,18S)-epoxy-(5Z,8Z,11Z,14Z)-eicosatetraenoate + oxidized [NADPH--hemoprotein reductase] + H2O + H(+) [RHEA:39779]
  (4Z,7Z,10Z,13Z,16Z,19Z)-docosahexaenoate + reduced [NADPH--hemoprotein reductase] + O2 => (19S,20R)-epoxy-(4Z,7Z,10Z,13Z,16Z)-docosapentaenoate + oxidized [NADPH--hemoprotein reductase] + H2O + H(+) [RHEA:52124]
  (4Z,7Z,10Z,13Z,16Z,19Z)-docosahexaenoate + reduced [NADPH--hemoprotein reductase] + O2 => (19R,20S)-epoxy-(4Z,7Z,10Z,13Z,16Z)-docosapentaenoate + oxidized [NADPH--hemoprotein reductase] + H2O + H(+) [RHEA:52120]
  all-trans-retinol + reduced [NADPH--hemoprotein reductase] + O2 => all-trans-retinal + oxidized [NADPH--hemoprotein reductase] + 2 H2O + H(+) [RHEA:42092]
  all-trans-retinal + reduced [NADPH--hemoprotein reductase] + O2 => all-trans-retinoate + oxidized [NADPH--hemoprotein reductase] + H2O + 2 H(+) [RHEA:42088]
  (13S)-hydroperoxy-(9Z,11E)-octadecadienoate => 13-oxo-(9Z,11E)-octadecadienoate + H2O [RHEA:48716]
  (12S)-hydroperoxy-(5Z,8Z,10E,14Z)-eicosatetraenoate => 12-oxo-(5Z,8Z,10E,14Z)-eicosatetraenoate + H2O [RHEA:37947]
  (15S)-hydroperoxy-(5Z,8Z,11Z,13E)-eicosatetraenoate => 15-oxo-(5Z,8Z,11Z,13E)-eicosatetraenoate + H2O [RHEA:48636]
  (5S)-hydroperoxy-(6E,8Z,11Z,14Z)-eicosatetraenoate => 5-oxo-(6E,8Z,11Z,14Z)-eicosatetraenoate + H2O [RHEA:48632]
  Cofactors: heme
  Location: Endoplasmic reticulum membrane; Peripheral membrane protein. Mitochondrion inner membrane; Peripheral membrane protein. Microsome membrane; Peripheral membrane protein. Cytoplasm
  Evidence for the pathway: by similarity
Member: Cytochrome P450 1A2, gene Cyp1a2, UniProt P00186, EC 1.14.14.1, 4.2.1.152
  an organic molecule + reduced [NADPH--hemoprotein reductase] + O2 => an alcohol + oxidized [NADPH--hemoprotein reductase] + H2O + H(+) [RHEA:17149]
  17beta-estradiol + reduced [NADPH--hemoprotein reductase] + O2 => 2-hydroxy-17beta-estradiol + oxidized [NADPH--hemoprotein reductase] + H2O + H(+) [RHEA:47212]
  17beta-estradiol + reduced [NADPH--hemoprotein reductase] + O2 => 4-hydroxy-17beta-estradiol + oxidized [NADPH--hemoprotein reductase] + H2O + H(+) [RHEA:47280]
  estrone + reduced [NADPH--hemoprotein reductase] + O2 => 2-hydroxyestrone + oxidized [NADPH--hemoprotein reductase] + H2O + H(+) [RHEA:47208]
  estrone + reduced [NADPH--hemoprotein reductase] + O2 => 4-hydroxyestrone + oxidized [NADPH--hemoprotein reductase] + H2O + H(+) [RHEA:47292]
  cholesterol + reduced [NADPH--hemoprotein reductase] + O2 => 25-hydroxycholesterol + oxidized [NADPH--hemoprotein reductase] + H2O + H(+) [RHEA:50256]
  all-trans-retinol + reduced [NADPH--hemoprotein reductase] + O2 => all-trans-retinal + oxidized [NADPH--hemoprotein reductase] + 2 H2O + H(+) [RHEA:42092]
  all-trans-retinal + reduced [NADPH--hemoprotein reductase] + O2 => all-trans-retinoate + oxidized [NADPH--hemoprotein reductase] + H2O + 2 H(+) [RHEA:42088]
  (5Z,8Z,11Z,14Z)-eicosatetraenoate + reduced [NADPH--hemoprotein reductase] + O2 => (14R,15S)-epoxy-(5Z,8Z,11Z)-eicosatrienoate + oxidized [NADPH--hemoprotein reductase] + H2O + H(+) [RHEA:49860]
  (5Z,8Z,11Z,14Z)-eicosatetraenoate + reduced [NADPH--hemoprotein reductase] + O2 => (14S,15R)-epoxy-(5Z,8Z,11Z)-eicosatrienoate + oxidized [NADPH--hemoprotein reductase] + H2O + H(+) [RHEA:49856]
  (5Z,8Z,11Z,14Z,17Z)-eicosapentaenoate + reduced [NADPH--hemoprotein reductase] + O2 => (17R,18S)-epoxy-(5Z,8Z,11Z,14Z)-eicosatetraenoate + oxidized [NADPH--hemoprotein reductase] + H2O + H(+) [RHEA:39779]
  (4Z,7Z,10Z,13Z,16Z,19Z)-docosahexaenoate + reduced [NADPH--hemoprotein reductase] + O2 => (19R,20S)-epoxy-(4Z,7Z,10Z,13Z,16Z)-docosapentaenoate + oxidized [NADPH--hemoprotein reductase] + H2O + H(+) [RHEA:52120]
  (5S)-hydroperoxy-(6E,8Z,11Z,14Z)-eicosatetraenoate => 5-oxo-(6E,8Z,11Z,14Z)-eicosatetraenoate + H2O [RHEA:48632]
  (12S)-hydroperoxy-(5Z,8Z,10E,14Z)-eicosatetraenoate => 12-oxo-(5Z,8Z,10E,14Z)-eicosatetraenoate + H2O [RHEA:37947]
  (15S)-hydroperoxy-(5Z,8Z,11Z,13E)-eicosatetraenoate => 15-oxo-(5Z,8Z,11Z,13E)-eicosatetraenoate + H2O [RHEA:48636]
  (13S)-hydroperoxy-(9Z,11E)-octadecadienoate => 13-oxo-(9Z,11E)-octadecadienoate + H2O [RHEA:48716]
  (5Z,8Z,11Z,14Z)-eicosatetraenoate + reduced [NADPH--hemoprotein reductase] + O2 => 13-hydroxy-(5Z,8Z,11Z,14Z)-eicosatetraenoate + oxidized [NADPH--hemoprotein reductase] + H2O + H(+) [RHEA:52292]
  (5Z,8Z,11Z,14Z)-eicosatetraenoate + reduced [NADPH--hemoprotein reductase] + O2 => 19-hydroxy-(5Z,8Z,11Z,14Z)-eicosatetraenoate + oxidized [NADPH--hemoprotein reductase] + H2O + H(+) [RHEA:39759]
  (9Z,12Z)-octadecadienoate + reduced [NADPH--hemoprotein reductase] + O2 => 11-hydroxy-(9Z,12Z)-octadecadienoate + oxidized [NADPH--hemoprotein reductase] + H2O + H(+) [RHEA:52284]
  Cofactors: heme
  Location: Endoplasmic reticulum membrane; Peripheral membrane protein. Microsome membrane; Peripheral membrane protein
  Function: A cytochrome P450 monooxygenase involved in the metabolism of various endogenous substrates, including fatty acids, steroid hormones and vitamins. Mechanistically, uses molecular oxygen inserting one oxygen atom into a substrate, and reducing the second into a water molecule, with two electrons provided by NADPH via cytochrome P450 reductase (NADPH--hemoprotein reductase). Catalyzes the hydroxylation of carbon-hydrogen bonds. Exhibits high catalytic activity for the formation of hydroxyestrogens from estrone (E1) and 17beta-estradiol (E2), namely 2-hydroxy E1 and E2. Metabolizes cholesterol toward 25-hydroxycholesterol, a physiological regulator of cellular cholesterol homeostasis. May act as a major enzyme for all-trans retinoic acid biosynthesis in the liver. Catalyzes two successive oxidative transformation of all-trans retinol to all-trans retinal and then to the active form all-trans retinoic acid. Primarily catalyzes stereoselective epoxidation of the last double bond of polyunsaturated fatty acids (PUFA), displaying a strong preference for the (R,S) stereoisomer. Catalyzes bisallylic hydroxylation and omega-1 hydroxylation of PUFA. May also participate in eicosanoids metabolism by converting hydroperoxide species into oxo metabolites (lipoxygenase-like reaction, NADPH-independent). Plays a role in the oxidative metabolism of xenobiotics. Catalyzes the N-hydroxylation of heterocyclic amines and the O-deethylation of phenacetin. Metabolizes caffeine via N3-demethylation.
  Evidence for the pathway: by similarity
Member: Cytochrome P450 1B1, gene Cyp1b1, UniProt Q64429, EC 1.14.14.1, 4.2.1.152
  an organic molecule + reduced [NADPH--hemoprotein reductase] + O2 => an alcohol + oxidized [NADPH--hemoprotein reductase] + H2O + H(+) [RHEA:17149] PMID:23821647
  17beta-estradiol + reduced [NADPH--hemoprotein reductase] + O2 => 2-hydroxy-17beta-estradiol + oxidized [NADPH--hemoprotein reductase] + H2O + H(+) [RHEA:47212] PMID:23821647
  17beta-estradiol + reduced [NADPH--hemoprotein reductase] + O2 => 4-hydroxy-17beta-estradiol + oxidized [NADPH--hemoprotein reductase] + H2O + H(+) [RHEA:47280] PMID:23821647
  estrone + reduced [NADPH--hemoprotein reductase] + O2 => 2-hydroxyestrone + oxidized [NADPH--hemoprotein reductase] + H2O + H(+) [RHEA:47208]
  estrone + reduced [NADPH--hemoprotein reductase] + O2 => 4-hydroxyestrone + oxidized [NADPH--hemoprotein reductase] + H2O + H(+) [RHEA:47292]
  testosterone + reduced [NADPH--hemoprotein reductase] + O2 => 6beta,17beta-dihydroxyandrost-4-en-3-one + oxidized [NADPH--hemoprotein reductase] + H2O + H(+) [RHEA:46296]
  progesterone + reduced [NADPH--hemoprotein reductase] + O2 => 6beta-hydroxyprogesterone + oxidized [NADPH--hemoprotein reductase] + H2O + H(+) [RHEA:47252]
  progesterone + reduced [NADPH--hemoprotein reductase] + O2 => 16alpha-hydroxyprogesterone + oxidized [NADPH--hemoprotein reductase] + H2O + H(+) [RHEA:47260]
  all-trans-retinol + reduced [NADPH--hemoprotein reductase] + O2 => all-trans-retinal + oxidized [NADPH--hemoprotein reductase] + 2 H2O + H(+) [RHEA:42092] PMID:15258110
  all-trans-retinal + reduced [NADPH--hemoprotein reductase] + O2 => all-trans-retinoate + oxidized [NADPH--hemoprotein reductase] + H2O + 2 H(+) [RHEA:42088] PMID:15258110
  (5Z,8Z,11Z,14Z)-eicosatetraenoate + reduced [NADPH--hemoprotein reductase] + O2 => (8R,9S)-epoxy-(5Z,11Z,14Z)-eicosatrienoate + oxidized [NADPH--hemoprotein reductase] + H2O + H(+) [RHEA:49884]
  (5Z,8Z,11Z,14Z)-eicosatetraenoate + reduced [NADPH--hemoprotein reductase] + O2 => (11R,12S)-epoxy-(5Z,8Z,14Z)-eicosatrienoate + oxidized [NADPH--hemoprotein reductase] + H2O + H(+) [RHEA:49880]
  (5Z,8Z,11Z,14Z)-eicosatetraenoate + reduced [NADPH--hemoprotein reductase] + O2 => (11S,12R)-epoxy-(5Z,8Z,14Z)-eicosatrienoate + oxidized [NADPH--hemoprotein reductase] + H2O + H(+) [RHEA:49876]
  (5Z,8Z,11Z,14Z)-eicosatetraenoate + reduced [NADPH--hemoprotein reductase] + O2 => (14R,15S)-epoxy-(5Z,8Z,11Z)-eicosatrienoate + oxidized [NADPH--hemoprotein reductase] + H2O + H(+) [RHEA:49860]
  (5S)-hydroperoxy-(6E,8Z,11Z,14Z)-eicosatetraenoate => 5-oxo-(6E,8Z,11Z,14Z)-eicosatetraenoate + H2O [RHEA:48632]
  (12S)-hydroperoxy-(5Z,8Z,10E,14Z)-eicosatetraenoate => 12-oxo-(5Z,8Z,10E,14Z)-eicosatetraenoate + H2O [RHEA:37947]
  (13S)-hydroperoxy-(9Z,11E)-octadecadienoate => 13-oxo-(9Z,11E)-octadecadienoate + H2O [RHEA:48716]
  (15S)-hydroperoxy-(5Z,8Z,11Z,13E)-eicosatetraenoate => 15-oxo-(5Z,8Z,11Z,13E)-eicosatetraenoate + H2O [RHEA:48636]
  Cofactors: heme
  Regulation: Enzyme activity is increased by cytochrome b5 (PubMed:23821647). Enzyme activity is increased by liposomes containing anionic phospholipids, phosphatidic acid and cardiolipin. Inhibited by naringenin with an IC(50) of 5 uM (By similarity).
  Location: Endoplasmic reticulum membrane; Peripheral membrane protein. Microsome membrane; Peripheral membrane protein. Mitochondrion
  Evidence for the pathway: by similarity
Member: Lecithin retinol acyltransferase, gene Lrat, UniProt Q9JI60, EC 2.3.1.135
  all-trans-retinol--[retinol-binding protein] + a 1,2-diacyl-sn-glycero-3-phosphocholine => apo--[retinol-binding protein] + an all-trans-retinyl ester + a 2-acyl-sn-glycero-3-phosphocholine [RHEA:17469] PMID:20628054
  1,2-diheptanoyl-sn-glycero-3-phosphocholine + all-trans-retinol--[retinol-binding protein] => all-trans-retinyl heptanoate + 2-heptanoyl-sn-glycero-3-phosphocholine + apo--[retinol-binding protein] [RHEA:55320] PMID:20628054, PMID:28758396
  1,2-dioctanoyl-sn-glycero-3-phosphocholine + all-trans-retinol--[retinol-binding protein] => 2-octanoyl-sn-glycero-3-phosphocholine + all-trans-retinyl octanoate + apo--[retinol-binding protein] [RHEA:56240] PMID:20628054
  all-trans-retinol--[retinol-binding protein] + 1,2-dihexadecanoyl-sn-glycero-3-phosphocholine => apo--[retinol-binding protein] + all-trans-retinyl hexadecanoate + 2-hexadecanoyl-sn-glycero-3-phosphocholine [RHEA:56244] PMID:20628054
  1,2-didodecanoyl-sn-glycero-3-phosphocholine + all-trans-retinol--[retinol-binding protein] => 2-dodecanoyl-sn-glycero-3-phosphocholine + all-trans-retinyl dodecanoate + apo--[retinol-binding protein] [RHEA:56248] PMID:20628054
  all-trans-retinol + 1,2-dihexadecanoyl-sn-glycero-3-phosphocholine => all-trans-retinyl hexadecanoate + 2-hexadecanoyl-sn-glycero-3-phosphocholine [RHEA:43904]
  Regulation: Inhibited by all-trans-retinyl alpha-bromoacetate and N-boc-L-biocytinyl-11-aminoundecane chloro-methyl ketone (BACMK).
  Location: Endoplasmic reticulum membrane; Single-pass membrane protein. Rough endoplasmic reticulum. Endosome, multivesicular body. Cytoplasm, perinuclear region
Member: Retinol dehydrogenase 10, gene Rdh10, UniProt Q8VCH7, EC 1.1.1.300
  all-trans-retinol + NADP(+) = all-trans-retinal + NADPH + H(+) [RHEA:25033]
  Location: Microsome membrane; Single-pass membrane protein. Endoplasmic reticulum membrane; Single-pass membrane protein
  Function: Retinol dehydrogenase with a clear preference for NADP. Converts all-trans-retinol to all-trans-retinal. Has no detectable activity towards 11-cis-retinol, 9-cis-retinol and 13-cis-retinol (By similarity). Required for normal embryonic development.
Member: Retinol dehydrogenase 11, gene Rdh11, UniProt Q9QYF1, EC 1.1.1.300
  all-trans-retinol + NADP(+) = all-trans-retinal + NADPH + H(+) [RHEA:25033] PMID:12807874, PMID:29567832
  11-cis-retinol + NADP(+) = 11-cis-retinal + NADPH + H(+) [RHEA:54912]
  9-cis-retinol + NADP(+) = 9-cis-retinal + NADPH + H(+) [RHEA:54916] PMID:12807874
  13-cis-retinol + NADP(+) = 13-cis-retinal + NADPH + H(+) [RHEA:54920]
  a medium-chain primary fatty alcohol + NADP(+) = a medium-chain fatty aldehyde + NADPH + H(+) [RHEA:58364] PMID:12807874
  (2E,6Z)-nona-2,6-dien-1-ol + NADP(+) = (2E,6Z)-nona-2,6-dienal + NADPH + H(+) [RHEA:58368] PMID:12807874
  (E)-oct-2-en-1-ol + NADP(+) = (2E)-octenal + NADPH + H(+) [RHEA:58372] PMID:12807874
  (E)-non-2-en-1-ol + NADP(+) = (E)-non-2-enal + NADPH + H(+) [RHEA:58332] PMID:12807874
  heptan-1-ol + NADP(+) = heptanal + NADPH + H(+) [RHEA:58400] PMID:12807874
  hexan-1-ol + NADP(+) = hexanal + NADPH + H(+) [RHEA:58404] PMID:12807874
  decan-1-ol + NADP(+) = decanal + NADPH + H(+) [RHEA:58376] PMID:12807874
  nonan-1-ol + NADP(+) = nonanal + NADPH + H(+) [RHEA:58380] PMID:12807874
  octan-1-ol + NADP(+) = octanal + NADPH + H(+) [RHEA:58384] PMID:12807874
  (Z)-non-6-en-1-ol + NADP(+) = (Z)-non-6-enal + NADPH + H(+) [RHEA:58328] PMID:12807874
  Location: Endoplasmic reticulum membrane; Single-pass type II membrane protein
  Evidence for the pathway: experimental (PMID:12807874)
Member: Retinol dehydrogenase 12, gene Rdh12, UniProt Q8BYK4, EC 1.1.1.300
  all-trans-retinol + NADP(+) = all-trans-retinal + NADPH + H(+) [RHEA:25033]
  11-cis-retinol + NADP(+) = 11-cis-retinal + NADPH + H(+) [RHEA:54912]
  9-cis-retinol + NADP(+) = 9-cis-retinal + NADPH + H(+) [RHEA:54916]
  a 4-hydroxynonen-1-ol + NADP(+) = a 4-hydroxynonenal + NADPH + H(+) [RHEA:58336]
  (E)-non-2-en-1-ol + NADP(+) = (E)-non-2-enal + NADPH + H(+) [RHEA:58332]
  (Z)-non-6-en-1-ol + NADP(+) = (Z)-non-6-enal + NADPH + H(+) [RHEA:58328]
  nonan-1-ol + NADP(+) = nonanal + NADPH + H(+) [RHEA:58380]
  Evidence for the pathway: by similarity
Member: Retinol dehydrogenase 13, gene Rdh13, UniProt Q8CEE7, EC 1.1.1.300
  all-trans-retinol + NADP(+) = all-trans-retinal + NADPH + H(+) [RHEA:25033]
  Location: Mitochondrion inner membrane; Peripheral membrane protein
  Evidence for the pathway: by similarity
Member: Retinol dehydrogenase 16, gene Rdh16, UniProt O54909, EC 1.1.1.105, 1.1.1.209, 1.1.1.315, 1.1.1.53
  all-trans-retinol--[retinol-binding protein] + NAD(+) = all-trans-retinal--[retinol-binding protein] + NADH + H(+) [RHEA:48488]
  9-cis-retinol + NAD(+) = 9-cis-retinal + NADH + H(+) [RHEA:42052] PMID:16223484, PMID:9407098
  11-cis-retinol + NAD(+) = 11-cis-retinal + NADH + H(+) [RHEA:42060] PMID:9407098
  13-cis-retinol + NAD(+) = 13-cis-retinal + NADH + H(+) [RHEA:42056]
  androsterone + NAD(+) = 5alpha-androstan-3,17-dione + NADH + H(+) [RHEA:20381] PMID:9407098
  5alpha-androstane-3alpha,17beta-diol + NAD(+) = 17beta-hydroxy-5alpha-androstan-3-one + NADH + H(+) [RHEA:42004] PMID:9407098
  Location: Endoplasmic reticulum membrane; Single-pass membrane protein. Microsome membrane
  Evidence for the pathway: by similarity
Member: Retinol dehydrogenase 5, gene Rdh5, UniProt O55240, EC 1.1.1.209, 1.1.1.315, 1.1.1.53
  11-cis-retinol + NAD(+) = 11-cis-retinal + NADH + H(+) [RHEA:42060] PMID:10588954
  9-cis-retinol + NAD(+) = 9-cis-retinal + NADH + H(+) [RHEA:42052] PMID:10588954, PMID:11279029, PMID:9539749
  13-cis-retinol + NAD(+) = 13-cis-retinal + NADH + H(+) [RHEA:42056] PMID:10588954
  androsterone + NAD(+) = 5alpha-androstan-3,17-dione + NADH + H(+) [RHEA:20381]
  5alpha-androstane-3alpha,17beta-diol + NAD(+) = 17beta-hydroxy-5alpha-androstan-3-one + NADH + H(+) [RHEA:42004]
  Regulation: Inhibited by 9-cis-, 13-cis- and all-trans-retinoic acids, with the most potent inhibitor being 13-cis-retinoic acid. Weakly inhibited by oleic acid.
  Location: Endoplasmic reticulum membrane; Multi-pass membrane protein; Lumenal side
  Function: Catalyzes the oxidation of cis-isomers of retinol, including 11-cis-, 9-cis-, and 13-cis-retinol in an NAD-dependent manner (PubMed:10588954, PubMed:9539749). Has no activity towards all-trans retinal (By similarity). Plays a significant role in 11-cis retinol oxidation in the retinal pigment epithelium cells (RPE). Also recognizes steroids (androsterone, androstanediol) as its substrates (By similarity).
  Evidence for the pathway: curator inference (PMID:9539749)
Member: Retinol dehydrogenase 7, gene Rdh7, UniProt O88451, EC 1.1.1.105
  all-trans-retinol--[retinol-binding protein] + NAD(+) = all-trans-retinal--[retinol-binding protein] + NADH + H(+) [RHEA:48488]
  Location: Microsome. Endoplasmic reticulum
Member: Epidermal retinol dehydrogenase 2, gene Sdr16c5, UniProt Q7TQA3, EC 1.1.1.105
  all-trans-retinol--[retinol-binding protein] + NAD(+) = all-trans-retinal--[retinol-binding protein] + NADH + H(+) [RHEA:48488]
  Location: Endoplasmic reticulum membrane; Multi-pass membrane protein
  Function: Oxidoreductase with strong preference for NAD. Active in both the oxidative and reductive directions. Oxidizes all-trans-retinol in all-trans-retinaldehyde. No activity was detected with 11-cis-retinol or 11-cis-retinaldehyde as substrates with either NAD(+)/NADH or NADP(+)/NADPH.
  Evidence for the pathway: by similarity
